MNXR166016: phosphatidylcholine--dolichol O-acyltransferase

Reaction: a 1-acyl-sn-glycero-3-phosphocholine (MNXM1108002) + an acyl-di-trans,poly-cis-dolichol (MNXM1560872) = a 1,2-diacyl-sn-glycero-3-phosphocholine (MNXM1364390) + a di-trans,poly-cis-dolichol (MNXM1560868)
Not balanced or not checked.
Compounds:
- a 1-acyl-sn-glycero-3-phosphocholine (MNXM1108002; chebi:58168), C9H19NO7P*, charge 0, SMILES [*]C(=O)OC[C@@H](O)COP(=O)([O-])OCC[N+](C)(C)C
- an acyl-di-trans,poly-cis-dolichol (MNXM1560872; rheaP:19499)
- a 1,2-diacyl-sn-glycero-3-phosphocholine (MNXM1364390; chebi:57643), C10H18NO8P*2, charge 0, SMILES [*]C(=O)OC[C@H](COP(=O)([O-])OCC[N+](C)(C)C)OC([*])=O
- a di-trans,poly-cis-dolichol (MNXM1560868; rheaP:19495)
EC numbers: 2.3.1.83 (phosphatidylcholine--dolichol O-acyltransferase)

The same reaction in each source database:
- Rhea 19285: a di-trans,poly-cis-dolichol + a 1,2-diacyl-sn-glycero-3-phosphocholine = an acyl-di-trans,poly-cis-dolichol + a 1-acyl-sn-glycero-3-phosphocholine
